Relations of Homo sapiens REV3L in Comparative Toxicogenomics Database, through Pathway Commons
Pathway Commons computed the links between genes from records about chemicals. Many just mean that two genes share a chemical or a treatment in the cited papers.

REV3L has its expression controlled by INS [PMID 28628672]; NOG [PMID 27188386].
REV3L has its state changed by AQP7 [PMID 11972053, 32406909]; AQP9 [PMID 11972053, 19341753, 32406909]; AS3MT [PMID 28537708, 32406909]; CTSL [PMID 23968587, 32406909]; GSTO1 [PMID 16930657, 32406909]; PNP [PMID 12928150, 19248796, 32406909]; SLCO1B1 [PMID 16479312, 32406909].
REV3L is affected by (-)-epigallocatechin 3-gallate [PMID 22079256]; 17beta-estradiol [PMID 20660070]; 2,3,7,8-tetrachlorodibenzodioxine [PMID 21570461, 22574217]; 3-isobutyl-1-methyl-7H-xanthine [PMID 28628672]; FR900359 [PMID 37730182]; aflatoxin B1 [PMID 27153756]; all-trans-retinoic acid [PMID 15498508, 16604517, 21934132]; aristolochic acid A [PMID 33212167]; arsenite(3-) [PMID 32406909]; benzo[a]pyrene [PMID 20106945, 22228805]; benzo[a]pyrene diol epoxide I [PMID 19150397]; bisphenol A [PMID 25181051, 28628672, 29275510, 33670352, 35598803]; cadmium atom [PMID 35301059]; carbamazepine [PMID 24752500]; clorgyline [PMID 19691856]; curcumin [PMID 19137819]; cyclosporin A [PMID 25562108]; dexamethasone [PMID 25047013, 28628672]; diazinon [PMID 22964155]; diclofenac [PMID 24752500]; dorsomorphin [PMID 27188386]; ethyl methanesulfonate [PMID 23649840]; formaldehyde [PMID 20655997, 23649840]; genistein [PMID 22228119]; indometacin [PMID 28628672].
REV3L is affected by lead(0) [PMID 28903495]; melphalan [PMID 22363485]; mercury dibromide [PMID 26272509, 27188386]; methyl methanesulfonate [PMID 23649840]; methylmercury chloride [PMID 23179753, 27188386, 28001369]; p-chloromercuribenzoic acid [PMID 26272509, 27188386]; paracetamol [PMID 21420995]; perfluorooctane-1-sulfonic acid [PMID 27153767]; phenylmercury acetate [PMID 26272509, 27188386]; potassium chromate [PMID 22079256]; progesterone [PMID 20660070]; quercetin [PMID 21632981]; sodium arsenite [PMID 12377979, 29361514]; tamibarotene [PMID 15498508]; trichostatin A [PMID 24935251]; valproic acid [PMID 28001369, 29154799].
REV3L is in a complex with G3BP1.